Pathway figure: ZNF32 protects against oxidative stress-induced apoptosis by modulating C1QBP transcription
Paper: ZNF32 protects against oxidative stress-induced apoptosis by modulating C1QBP transcription. Kai Li, et al. Oncotarget. 2015 Nov 10;6(35):38107-38126. PMC4741987, Figure 8
Possible Homo sapiens genes, matched automatically to the figure's text: SP1, ZNF32, C1QBP

Caption: (Left) Upon exposure to moderate oxidative stress, Sp1 binds to the ZNF32 promoter to increase ZNF32 transcription, which, in turn, increases C1QBP expression, maintains the mitochondrial membrane potential and antioxidant capacity, and inactivates the p38 MAPK pathway, consequently promoting cell survival. (Right) Under excessive oxidative stress, Sp1 is displaced from the ZNF32 promoter, which prevents ZNF32 expression, followed by the suppression of C1QBP transcription, loss of mitochondrial membrane potential, extreme ROS accumulation, activation of p38 MAPK pathway and, ultimately, cell death.
